# The P-type ATPase (P-ATPase) Superfamily (TC 3.A.3) (part 3 of 6)

Transporter Classification Database family. Class 3: Primary Active Transporters; subclass 3.A: P-P-bond-hydrolysis-driven transporters. Superfamily: P-type ATPase (P-ATPase) Superfamily. 266 transport systems.

3.A.3.3.4  Putative H+-ATPaseArchaeaAha1 (MJ1226) of Methanococcus jannaschii
Substrates: hydron
Protein: MJ1226 (Q58623) - Putative cation-transporting ATPase MJ1226 - Methanocaldococcus jannaschii (strain ATCC 43067 / DSM 2661 / JAL-1 / JCM 10045 / NBRC 100440) (Methanococcus jannaschii) - 10 TMS - Cell membrane / Multi-pass membrane protein
PMIDs: 8688087
Pfam: PF00690, PF00122, PF00702

3.A.3.3.5  Plasma membrane H+-ATPase, TbHA1 (912 aas) (3 isoforms are present in T. brucei) (Luo et al., 2006). This and another H+-ATPase, (UniProt acc # Q388Z3; 97% identical to TbHA1) have been found to be essential for bloodstream-form Trypanosoma brucei through a genome-wide RNAi screen (Schmidt et al. 2018).
Example: TbHA1 of Trypanosoma brucei (AAP30857) [Protozoan]
Substrates: hydron
Protein: Q86DE0 - TbHA1 aka P-type H+-ATPase - Trypanosoma brucei - 10 TMS - Membrane / Multi-pass membrane protein
PMIDs: 16757482
Pfam: PF00690, PF00122, PF00702

3.A.3.3.6  Plamsa membrane H+-ATPase, Pma1 (pumps protons out of the cell to generate a membrane potential and regulate cytosolic pH) (Liu et al., 2006; Petrov, 2009). TMSs 4,5,6 and 8 comprise the H+ pathway where essential and important residues have been identified (Miranda et al., 2010). Residues in the loop between TMSs 5 and 6 play roles in protein stability, function, and insertion (Petrov 2015). Pma1 interacts with the plamsa membrane Cch1/Mid1 (1.A.1.11.10) to regulate its activity by influencing the membrane potential (Cho et al. 2016). Asp739 and Arg811 are important residues for the biogenesis and function of the enzyme as H+ transport determinants (Petrov 2017). Pma1, is a P3A-type ATPase and the primary protein component of the membrane compartment of Pma1 (MCP). Like other plasma membrane H+-ATPases, Pma1 assembles and functions as a hexamer, a property unique to this subfamily of P-type ATPases. It has been unclear how Pma1 organizes the yeast membrane into MCP microdomains, or why it is that Pma1 needs to assemble into a hexamer to establish the membrane electrochemical proton gradient. Zhao et al. 2021 reported a high-resolution cryo-EM study of native Pma1 hexamers embedded in endogenous lipids. The Pma1 hexamer encircles a liquid-crystalline membrane domain composed of 57 ordered lipid molecules. The Pma1-encircled lipid patch structure likely serves as the building block of the MCP. At pH 7.4, the carboxyl-terminal regulatory α-helix binds to the phosphorylation domains of two neighboring Pma1 subunits, locking the hexamer in the autoinhibited state. The regulatory helix becomes disordered at lower pH, leading to activation of the Pma1 hexamer. The activation process is accompanied by a 6.7 A downward shift and a 40 degrees rotation of transmembrane helices 1 and 2 that line the proton translocation path. The conformational changes enabled the authors to propose a detailed mechanism for ATP-hydrolysis-driven proton pumping across the plasma membrane (Zhao et al. 2021). An ER-accumulated mutant of yeast Pma1 causes membrane-related stress to induce the unfolded protein response (Phuong et al. 2023).
Example: H+-ATPase of Saccharomyces cerevisiae (P05030) [Yeast]
Protein: PMA1 (P05030) - Plasma membrane ATPase 1 - Saccharomyces cerevisiae (strain ATCC 204508 / S288c) (Baker's yeast) - 10 TMS - Cell membrane / Multi-pass membrane protein
PMIDs: 3005867, 9169869, 2136852, 2901955, 11875433, 14562106, 14557538, 15665377, 16847258, 17330950, 17287358, 17563356, 18407956
Pfam: PF00690, PF00122, PF00702

3.A.3.3.7  Plasma membrane H+ ATPase, PMA1 or AHA1 of 949 aas ad 10 TMSs in a 2 + 2 + 6 TMS arrangement. Three isoforms, AHA1, 2 & 3, exhibit different kinetic properties (Palmgren and Christensen, 1994). Both the N- and C-termini are directly involved in controlling the pump activity (Ekberg et al., 2010). Methyl jasmonate elicits stomatal closure in many plant species including A. thaliana, and stomatal closure is accompanied by large ion fluxes across the plasma membrane. These events appear to be mediated by AHA1 (Yan et al. 2015). It is involved in root nutrient uptake, epidermal stomatal opening, phloem sucrose loading and unloading, and hypocotyl cell elongation (Ding et al. 2021). Auxin activates two distinct, antagonistically acting signalling pathways that converge on rapid regulation of apoplastic pH, a causative determinant of growth. Cell surface-based TRANSMEMBRANE KINASE1 (TMK1) interacts with and mediates phosphorylation and activation of plasma membrane H+-ATPases for apoplast acidification, while intracellular canonical auxin signalling promotes net cellular H+ influx, causing apoplast alkalinization (Li et al. 2021). Hydrogen sulfide improves salt tolerance through persulfidation of PMA1 in Arabidopsis (Ma et al. 2023). H2S promotes the binding of PMA1 to the transcriptional growth-regulating factor 4 (GRF4) through persulfidation, and then activating PMA, thus improving the salt tolerance of Arabidopsis (Ma et al. 2023).
Example: AHA1 of Arabidopsis thaliana (P20649) [Plants]
Protein: AHA1 (P20649) - ATPase 1, plasma membrane-type - Arabidopsis thaliana (Mouse-ear cress) - 10 TMS - Cell membrane / Multi-pass membrane protein
PMIDs: 2521951, 10617197, 14593172, 15308754, 17586839, 17317660, 17651370, 18433157, 19245862, 19376835
Pfam: PF00690, PF00122, PF00702

3.A.3.3.8  Plasma membrane H+ ATPase, AHA6 (binds 14-3-3 proteins induced by phosphorylation of Thr948, causing activation; preferentially expressed in pollen; Bock et al., 2006) (82% identical to 3.A.3.3.7).
Example: AHA6 of Arabidopsis thaliana (Q9SH76) [Plants]
Substrates: hydron
Protein: AHA6 (Q9SH76) - ATPase 6, plasma membrane-type - Arabidopsis thaliana (Mouse-ear cress) - 10 TMS - Membrane / Multi-pass membrane protein
PMIDs: 10617197, 14593172
Pfam: PF00690, PF00122, PF00702

3.A.3.3.9  Proton pumping ATPase, AHA2. 94% identical to AHA1 (3.A.3.3.7); generates the plasma membrane pmf. Cation-binding pockets have been identified (Ekberg et al. 2010). The pump has been reconstituted into "nanodiscs" in a functionally monomeric form (Justesen et al. 2013). Regulated at the post-translation level by cis-acting auto-inhibitory domains, which can be relieved by protein kinase-mediated phosphorylation or binding of specific lipid species such as lysophospholipids (Wielandt et al. 2015). Pumping is stochastically interrupted by long-lived (~100 seconds) inactive or leaky states. Allosteric regulation by pH gradients modulates the switch between these states but not the pumping or leakage rates (Veshaguri et al. 2016). They dynamics of the pump have been examined (Guerra and Bondar 2015). AHA2 drives root cell expansion (Hoffmann et al. 2018). This protein is 81% identical to the barley (Hordeum vulgare) HA1 of 956 aas and 10 TMSs. Plasma membrane H+-ATPase (HA1 and HA2) activity and/or expression is important for regulating the activity of K+ transporters and channels under drought stress conditions (Cai et al. 2019). Herbivore exposure enhances A. nanus tolerance to salt stress by activating the jasmonic acid-signalling pathway, increasing plasma membrane H+-ATPase activity, promoting cytosolic Ca2+ accumulation, and then restricting K+ leakage and reducing Na+ accumulation in the cytosol (Chen et al. 2020). Anionic phospholipids stimulate the proton pumping activity of AHA2 (Paweletz et al. 2023). Plasma membrane H+-ATPases play roles in mineral nutrition and crop improvement (Zeng et al. 2024).
Example: Proton pumping ATPase of Arabidopsis thaliana [Plants]
Substrates: hydron
Protein: AHA2 (P19456) - ATPase 2, plasma membrane-type - Arabidopsis thaliana (Mouse-ear cress) - 10 TMS - Cell membrane / Multi-pass membrane protein
Structures: 3B8C, 5ksd

3.A.3.3.10  Plamsa membrane proton-pumping ATPase, Pma1, of 1003 aas and 10 putative TMSs in a 2 + 2 + 6 TMS arrangement. Leptosphaeria maculans, lacking this enzyme, displays a total loss of pathogenicity towards its host plant (Brassica napus). The mutant is unable to germinate on the host leaf surface and is thus blocked at the pre-penetration stage. Reduction in Pma1 activity may disturb the electrochemical transmembrane gradient, thus leading to conidia defective in turgor pressure generation on the leaf surface. L. maculans possesses a second plasma membrane H+-ATPase-encoding gene, termed pma2 (Remy et al. 2008).
Example: Pma1 of Leptosphaeria maculans
Substrates: hydron
Protein: B3LDT4 - Plasma membrane ATPase - Leptosphaeria maculans (Blackleg fungus) - 12 TMS

3.A.3.3.11  Probable H+ pumping P-type ATPase of 1068 aas and 10 TMSs, PMA1 (Shan et al. 2006). PnPMA1 is differentially expressed during pathogen asexual development with a more than 10-fold increase in expression in germinated cysts, the stage at which plant infection is initiated, compared to vegetative or sporulating hyphae or motile zoospores. PnPMA1 contains all the catalytic domains characteristic of H+-ATPases but also has a distinct domain of approximately 155 amino acids that forms a putative cytoplasmic loop between transmembrane domains 8 and 9 (Shan et al. 2006).
Example: PMA1 of Phytophthora nicotianae
Substrates: proton
Protein: Q0Q5F2 - Plasma membrane ATPase - Phytophthora nicotianae (Buckeye rot agent) - 10 TMS

3.A.3.3.12  ATPase-7, AHA7, of 961 aas and 10 TMSs. 73% identical to AHA2 with which it shares function. AHA7 is autoinhibited by a sequence present in the extracellular loop between transmembrane segments 7 and 8. Autoinhibition of pump activity is regulated by extracellular pH, suggesting negative feedback regulation of AHA7 during establishment of an H+ gradient. Restriction of root hair elongation is dependent on both AHA2 and AHA7, with each having different roles in this process (Hoffmann et al. 2018).
Example: AHA7 of Arabidopsis thaliana (Mouse-ear cress)
Substrates: proton
Protein: AHA7 (Q9LY32) - ATPase 7, plasma membrane-type - Arabidopsis thaliana (Mouse-ear cress) - 10 TMS - Membrane / Multi-pass membrane protein

3.A.3.3.13  The plasma membrane H+-ATPase, of 951 aas and 10 TMSs in a 2 + 2 + 6 TMS arrangement, plays a role in alleviating the phytotoxicity of imazethapyr in wheat. Auxin and DIMBOA (2,4-dihydroxy-7-methoxy-2H,1,4-benzoxazin-3(4H)one) may regulate plant growth trends and detoxification effects mediated by the PM H+-ATPase (Huang et al. 2024).
Example: PM H+-ATPase of Triticum aestivum
Substrates: hydron, ATP
Protein: NP_001392441.1 - plasma membrane ATPase isoform 1 - Triticum aestivum - 10 TMS

3.A.3.4.1  Mg2+/Ni2+-ATPase (uptake) of 902 aas and 10 TMSs in a 2 + 2 + 6 TMS arrangement. The structure of the Mg2+ transporter MgtA, solved by single particle cryo-electron microscopy (cryo-EM), high resolution structures of both a homodimeric form (2.9 Å), the first for a P-type ATPase, and a monomeric form (3.6 Å). Each monomeric unit of MgtA displays a structural architecture that is similar to other P-type ATPases with a transmembrane domain and two soluble domains. The dimer interface consists of contacts between residues in adjacent soluble nucleotide binding and phosphotransfer regions of the haloacid dehalogenase (HAD) domain (Zeinert et al. 2024). The E. coli ortholog is 90% identical to the Salmonella protein and is a dimer (Zeinert et al. 2025).
Example: MgtA of Salmonella typhimurium [Bacteria]
Substrates: magnesium(2+), nickel(2+)
Protein: mgtA (P36640) - Magnesium-transporting ATPase, P-type 1 - Salmonella typhimurium (strain LT2 / SGSC1412 / ATCC 700720) - 9 TMS - Cell inner membrane / Multi-pass membrane protein
PMIDs: 7751273, 11677609
Pfam: PF00690, PF00122, PF00702

3.A.3.4.2  Putative spirochete Mg2+-ATPase, Lin3 (843 aas)BacteriaLin3 of Leptospira interrogans (Q72RN5)
Substrates: magnesium(2+)
Protein: Q72RN5 - Magnesium transport P-type atpase - Leptospira interrogans serogroup Icterohaemorrhagiae serovar copenhageni - 8 TMS - Cell inner membrane / Peripheral membrane protein
PMIDs: 15028702
Pfam: PF00689, PF00690, PF00122, PF00702

3.A.3.4.3  Mg2+ ATPase (1182 aas; 18-20 TMSs) with an N-terminal (residues 1-325) transmembrane domain of 8-10 TMSs; homologous to residues 493-791 in O53781 of Mycobacterium tuberculosis (TC# 2.A.1.3.43). Residues 257-318 hit TMSs 7 and 8 in FmtC (MrpF), TC#2.A.1.3.37 with a score of 8 e-4. The last 3 TMSs of the N-terminal fused domain of 3.A.3.4.3 and 3.A.3.4.4 are homologous (e-10) to the last 3 TMSs in 2.A.1.3.43. The N-terminal domain is homologous to the 8TMS domains of 9.B.3 family members.
Example: Mg2+-ATPase of Pseudomonas stutzeri (F2N2Z6) [Bacteria]
Substrates: magnesium(2+)
Protein: F2N2Z6 - Mg2+ transport ATPase - Pseudomonas stutzeri (strain DSM 4166 / CMT.9.A) - 20 TMS
PMIDs: 21515765
Pfam: PF00689, PF00690, PF00122, PF00702, PF03706

3.A.3.4.4  Mg2+ P-type ATPase (1195 aas; 18-20 TMSs) with an extra N-terminal 8-10 TMSs (residues 1-330). Similar to 3.A.3.4.3. The last 3 TMSs of the N-terminal fused domain to 3.A.3.4.3 and 3.A.3.4.4 are homologous (e-10) to the last 3 TMSs in 9.A.30.2.1. The N-terminal domain is homologous to the 8TMS domains of 9.B.3 family members.
Example: Mg2+-ATPase with N-terminal 8-10 TMS domain of ~300 residues of Azotobacter vinelandii (C1DHA2) [Bacteria]
Substrates: magnesium(2+)
Protein: C1DHA2 - Cation-translocating P-type ATPase with extended N-terminal transmembrane region - Azotobacter vinelandii (strain DJ / ATCC BAA-1303) - 17 TMS
PMIDs: 19429624
Pfam: PF00689, PF00690, PF00122, PF00702, PF03706

3.A.3.4.5  Uncharacterized Mg2+-ATPase, MgtA, of 912 aas and 10 TMSs (Pohland and Schneider 2019).
Example: MgtA of Microcystis aeruginosa
Substrates: magnesium(2+)
Protein: I4G6G7 - Magnesium-transporting ATPase, P-type 1 - Microcystis aeruginosa PCC 9443 - 8 TMS

3.A.3.4.6  Mg2+-ATPase of 892 aas and 10 TMSs.
Example: Mg2+-ATPase of Enterococcus faecalis
Substrates: magnesium(2+), hydron
Protein: ROY48291.1 - magnesium-translocating P-type ATPase - Enterococcus faecalis - 8 TMS

3.A.3.5.1  Cu2+-ATPase (uptake) Bacteria CopA of Enterococcus hirae
Substrates: copper(2+)
Protein: copA (P32113) - Probable copper-importing P-type ATPase A - Enterococcus hirae (strain ATCC 9790 / DSM 20160 / JCM 8729 / LMG 6399 / NBRC 3181 / NCIMB 6459 / NCDO 1258 / NCTC 12367 / WDCM 00089 / R) - 8 TMS - Cell membrane / Multi-pass membrane protein
PMIDs: 8048974, 7876197, 8037745, 11594769, 11162579
Pfam: PF00122, PF00403, PF00702

3.A.3.5.2  Cu+-, Ag+-ATPase (efflux).
Example: CopB of Enterococcus hirae [Bacteria]
Substrates: copper(1+), silver(1+)
Protein: copB (P05425) - Copper-exporting P-type ATPase B - Enterococcus hirae (strain ATCC 9790 / DSM 20160 / JCM 8729 / LMG 6399 / NBRC 3181 / NCIMB 6459 / NCDO 1258 / NCTC 12367 / WDCM 00089 / R) - 8 TMS - Cell membrane / Multi-pass membrane protein
PMIDs: 8048974, 2953719, 8037745, 7721839
Pfam: PF00122, PF00702

3.A.3.5.3  Cu+-, Ag+-ATPase (efflux from the cytosol into the secretory pathway) (Barnes et al., 2005); ATP7B (Wilson's disease protein, α-chain) is continuously expressed in Purkinje neurons. It delivers Cu+ to the ferroxidase, ceruloplasmin, in liver and may also transport Fe2+ (Takeda et al., 2005). Critical roles for the COOH terminus of ATP7B in protein stability, trans-Golgi network retention, copper sensing, and retrograde trafficking have been reported (Braiterman et al. 2011). Modeling suggests that Cu+-binding sites HMBDs 5 and 6 are most important for function (Gourdon et al. 2012). ATP7B loads Cu+ into newly synthesized cupro-enzymes in the trans-Golgi network and exports excess copper out of cells by trafficking from the Golgi to the plasma membrane. Mutations causing disease can affect activity, stability or trafficking (Braiterman et al. 2014). Cisplatin is a poor substrate relative to Cu+with a Km of 1 mμM, and copper and cisplatin compete with each other (Safaei et al. 2008). Veratridine can bind to a site at the mouth of the channel pore in the human cardiac sodium channel, NaV1.5 (Gulsevin et al. 2022). ATP7A/B contains a P-type ATPase core consisting of a membrane transport domain and three cytoplasmic domains, the A, P, and N domains, and a unique amino terminus comprising six consecutive metal-binding domains. Bitter et al. 2022 presented a cryo-EM structure of frog ATP7B in a copper-free state. Interacting with both the A and P domains, the metal-binding domains are poised to exert copper-dependent regulation of ATP hydrolysis coupled to transmembrane copper transport. A ring of negatively charged residues lines the cytoplasmic copper entrance that is presumably gated by a conserved basic residue sitting at the center. Within the membrane, a network of copper-coordinating ligands delineates a stepwise copper transport pathway. Copper binding leads to increased dynamics in the regulatory N-terminal domain of ATP7B (Orädd et al. 2022). P-type ATPases follow an alternating access mechanism, with inward-facing E1 and outward-facing E2 conformations. Salustros et al. 2022 presented structures that reach 2.7 Å resolution of a copper-specific P1B-ATPase in an E1 conformation, with complementing data and analyses. A domain arrangement that generates space for interaction with ion-donating chaperones, suggests direct Cu+ transfer to the transmembrane core. A methionine serves a key role by assisting the release of the chaperone-bound ion and forming a cargo entry site together with the cysteines of the CPC signature motif. Yang et al. 2023 presented cryo-EM structures of human ATP7B in the E1 state in the apo, the putative copper-bound, and the putative cisplatin-bound forms. In ATP7B, the N-terminal sixth metal-binding domain (MBD6) binds at the cytosolic copperentry site of the transmembrane domain (TMD), facilitating the delivery of copper from the MBD6 to the TMD. The sulfur-containing residues in the TMD of ATP7B mark the copper transport pathway. By comparing structures of the E1 state of human ATP7B with the E2-P(i) state of frog ATP7B, an ATP-driving copper transport model was proposed (Yang et al. 2023). A single ATP7 gene is present in non-chordate animals while it is divided into ATP7A and ATP7B in chordates (Fodor et al. 2023). Mutation in ATP7B can give rise to multiple neurological abnormalities without hepatic involvement (Kumar et al. 2024). Psychiatric symptoms in Wilson's Disease have been reviewed (Gromadzka et al. 2024). Phenotypes of ATP7B gene variants in 316 children with Wilson disease have been evaluated (Lu et al. 2022).
Example: Cu+-ATPase, ATP7B, of Homo sapiens [Eukaryotes]
Substrates: iron(2+), copper(1+), silver(1+), cisplatin
Protein: ATP7B (P35670) - Copper-transporting ATPase 2 - Homo sapiens (Human) - 11 TMS - Mitochondrion
Structures: 2ARF, 2EW9, 2ROP, 2KOY, 2LQB, 2N7Y, 6A71, 6A72
OMIM: 277900, 606882
PMIDs: 7833924, 15057823, 10334941, 8298639, 8298641, 8250934, 7626145, 9307043, 9600907, 12968035, 8533760, 8938442, 8931691, 8782057, 9311736, 9772425, 9222767, 8980283, 9887381, 9482578, 9554743, 9452121, 9671269, 9829905, 10194254, 10447265, 10502776, 10502777, 10051024, 10544227, 10453196, 11216666, 11093740, 10790207, 10721669, 11043508, 11180609, 11690702, 11243728, 11954751, 12544487, 12325021, 12376745, 14986826, 14639035, 15024742, 15557537, 14966923, 15845031, 15811015, 15952988, 16207219, 16283883, 16088907, 15967699, 17718866, 18373411, 18203200
Pfam: PF00122, PF00403, PF00702

3.A.3.5.4  Ag+-ATPase (efflux) of 824 aas and 9 TMSs in a 5 + 2 + 2 TMS arrangement.
Example: Ag+-ATPase, SilP of Salmonella typhimurium [Bacteria]
Substrates: silver(1+)
Protein: silP (Q9ZHC7) - Silver exporting P-type ATPase - Salmonella typhimurium - 9 TMS - Cell membrane / Multi-pass membrane protein
PMIDs: 9930866
Pfam: PF00122, PF00702, PF04945

3.A.3.5.5  Cu+, Ag+-ATPase (efflux) (Fan and Rosen, 2002). There are two metal binding domains (MBDs). The distal N-terminal MBD1 possesses a function analogous to the metallochaperones of related prokaryotic copper resistance systems and is involved in copper transfer to the membrane-integral ion binding sites of CopA. In contrast, the proximal domain MBD2 has a regulatory role by suppressing the catalytic activity of CopA in the absence of copper (Drees et al. 2015). The functions of Me2+ exporters are often supported by chaperone proteins, which scavenge the metal ions from the cytoplasm. A CopA chaperone is expressed in E. coli from the same gene that encodes the transporter (Meydan et al. 2017). Some ribosomes translating copA undergo programmed frameshifting, terminate translation in the -1 frame, and generate the 70 aa-long polypeptide CopA(Z), which helps cells survive toxic copper concentrations. The high efficiency of frameshifting is achieved by the combined stimulatory action of a "slippery" sequence, an mRNA pseudoknot, and the CopA nascent chain. Similar mRNA elements are not only found in the copA genes of other bacteria but are also present in ATP7B, the human homolog of copA, and direct ribosomal frameshifting in vivo (Meydan et al. 2017). Cu(i) (Cu+) pumps, of which CopA is an example, are primary-active electrogenic uniporters. The Cu+ translocation cycle does not require proton counter-transport, resulting in electrogenic generation of a transmembrane potential upon translocation of one Cu+ per ATP hydrolysis in the catalytic cycle (Abeyrathna et al. 2020). Extracellular vesicle formation provides an alternative copper-secretion mechanism in Gram-negative bacteria (Lima et al. 2022).
Example: CopA of E. coli [Bacteria]
Substrates: copper(1+), silver(1+)
Protein: copA (Q59385) - Copper-exporting P-type ATPase - Escherichia coli (strain K12) - 8 TMS - Cell membrane / Multi-pass membrane protein
PMIDs: 9278503, 16738553, 9868784, 10639134, 11167016, 11500054, 12351646, 12832075
Pfam: PF00122, PF00403, PF00702

3.A.3.5.6  Cu+-ATPase, ATP7A (MNK or Mc1) (efflux from the cytosol into the secretory pathway) (Menkes disease protein, α-chain) (Tümer 2013). It plays a role in systemic copper absorption in the gut and copper reabsorption in the kidney. In nonpolarized cells, the metal binding sites in the amino-terminal domain of MNK are required for copper-regulated trafficking from the Golgi to the plasma membrane (Greenough et al. 2004). It is expressed in Purkinje cells early in development and later in Bergmann glia. In melanocytes, it delivers Cu2+ to tyrosinase (Barnes et al., 2005). ATP7A has dual functions: 1) it incorporates copper into copper-dependent enzymes; and 2) it maintains intracellular copper levels by removing excess copper from the cytosol. To accomplish both functions, the protein traffics between different cellular locations, depending on copper levels (Bertini and Rosato, 2008). The lumenal loop Met672-Pro707 of ATP7A binds metals and facilitates copper release from the intramembrane sites (Barry et al., 2011). Modeling suggests that Cu+-binding sites HMBDs 5 and 6 are most important for function (Gourdon et al. 2012). In addition to X-linked recessive Menkes disease, mutations cause occipital horn syndrome and adult-onset distal motor neuropathy (Yi and Kaler 2014). p97/VCP interacts with ATP7A playing a role in motor neuron degeneration (Yi and Kaler 2018). 55 different mutations were located around the six copper binding sites and the ATP binding site. 76.7% of the mothers were carriers. Approximately half of the male siblings of patients with MNK were diagnosed with MNK (Fujisawa et al. 2019). It may play a role in melanosome (melanocyte) function (Wiriyasermkul et al. 2020). Cu+ is predominately sequestered in lysosomes via the Cu+ transporter ATP7A in oyster hemocytes to reduce the toxic effects of intracellular Cu+ (Luo et al. 2024). A pathogenic variant in ATP7A, associated with Menkes disease, has been diagnosed (Backal et al. 2024). Copper exchange in the Atox1(chaparone protein)-Cu(I)-Mnk1 heterodimer has been demonstrated (Fortino et al. 2024).
Example: ATP7A of Homo sapiens [Animals]
Substrates: copper(2+), copper(1+)
Protein: ATP7A (Q04656) - Copper-transporting ATPase 1 - Homo sapiens (Human) - 9 TMS - Endoplasmic reticulum
Structures: 1AW0, 1KVI, 1KVJ, 1Q8L, 1S6O, 1S6U, 1Y3J, 1Y3K, 1YJR, 1YJT, 1YJU, 1YJV, 2AW0, 2G9O, 2GA7, 2K1R, 2KIJ, 2KMV, 2KMX, 3CJK, 5T7L
OMIM: 300011, 304150, 309400
PMIDs: 8490659, 7607665, 9693104, 10079814, 15772651, 7490081, 8490646, 8490647, 11214319, 9467005, 10970802, 9147644, 10484781, 9437429, 10079817, 7977350, 8981948, 9246006, 10401004, 10319589, 11431706, 11241493, 11350187, 15981243
Pfam: PF00122, PF00403, PF00702

3.A.3.5.7  Cu+-Ag+-ATPase (efflux), CopA of 804 aas and 8 TMSs in a 4 + 2 + 2 TMS arrangement. It exhibits maximal activity at 75˚C (Cattoni et al., 2007). The 3-D structure of the ATP-binding domain has been solved (2HC8_A) (functions with the Cu+ chaperone, CopZ; 130 aas) (González-Guerrero and Argüello, 2008). This protein has both N- and C- terminal metal binding domains (MBDs). The N-MBD exhibits a conserved ferredoxin-like fold, binds metals to CXXC, and regulates turnover. The C-MBD interacts with the ATP-binding (ATPB) domain and the actuator (A) domain (Agarwal et al., 2010). Cysteine is a non-essential activator of CopA, interacting with the cytoplasmic side of the enzyme in the E1 form (Yang et al. 2007). A model for acquiring the native structure of AfCopA in a membrane-like environment has been proposed (Recoulat Angelini et al. 2024).
Example: CopAZ of Archaeoglobus fulgidus: CopA (PaeS) (O29777) CopZ (2HU9_A; O29901) [Euryarchaea]
Substrates: copper(1+), silver(1+)
Proteins: copA (O29777) - Probable copper-exporting P-type ATPase - Archaeoglobus fulgidus (strain ATCC 49558 / DSM 4304 / JCM 9628 / NBRC 100126 / VC-16) - 8 TMS - Cell membrane / Multi-pass membrane protein; copZ (O29901) - Copper chaperone CopZ - Archaeoglobus fulgidus (strain ATCC 49558 / DSM 4304 / JCM 9628 / NBRC 100126 / VC-16) - Cytoplasm
Structures: 2B8E, 2HC8, 2VOY, 3A1C, 3A1D, 3A1E, 3FRY, 3J08, 3J09, 2HU9
PMIDs: 9389475, 11756450, 12763798, 12974640, 18417453, 16906753, 16495228
Pfam: PF00122, PF00403, PF00702

3.A.3.5.8  Cu+ transporting ATPase (intracellular, in the trans-Golgi membrane), Ccc2
Example: Ccc2 of Candida albicans [Yeast]
Substrates: copper(1+)
Protein: CCC2 (Q5AG51) - Copper-transporting P-type ATPase -   - 8 TMS - Cell membrane / Multi-pass membrane protein
PMIDs: 15123810, 12067343
Pfam: PF00122, PF00403, PF00702

3.A.3.5.9  Cu+ transporting (copper detoxification) ATPase, Crp1YeastCrp1 of Candida albicans
Substrates: copper(1+)
Protein: Q9UVL6 - Crp1 - Candida albicans (Yeast) - 9 TMS - Cell membrane / Multi-pass membrane protein
PMIDs: 10737803
Pfam: PF00122, PF00403, PF00702

3.A.3.5.10  Cu+ (Km 0.3 μM), Ag+ transporting ATPase, CopB (Mana-Capelli et al., 2003)
Example: CopB of Archaeoglobus fulgidus (AAB91079) [Euryarchaea]
Substrates: copper(1+), silver(1+)
Protein: copB (O30085) - Copper-exporting P-type ATPase B - Archaeoglobus fulgidus (strain ATCC 49558 / DSM 4304 / JCM 9628 / NBRC 100126 / VC-16) - 8 TMS - Cell membrane / Multi-pass membrane protein
Structures: 3SKX, 3SKY
PMIDs: 9389475, 12763798, 12876283
Pfam: PF00122, PF00702

3.A.3.5.11  Chloroplast envelope Cu+-uptake ATPase, PAA1 or HMA1. Essential for growth under adverse light conditions (Seigneurin-Berny et al. 2006).
Example: PAA1 of Arabidopsis thaliana (Q9SZC9) [Plants]
Substrates: copper(1+)
Protein: PAA1 (Q9SZC9) - Copper-transporting ATPase PAA1, chloroplastic - Arabidopsis thaliana (Mouse-ear cress) - 8 TMS - Membrane / Multi-pass membrane protein
Structures: 5LBD
PMIDs: 9188794, 10617198
Pfam: PF00122, PF00403, PF00702

3.A.3.5.12  Chloroplast thylakoid Cu+-ATPase, PAA2/HMA8 (delivers Cu+ to the thylakoid lumen). Degraded by the Clp protease under conditions of Cu+ excess (Tapken et al. 2014).
Example: PAA2 of Arabidopsis thaliana (AAP55720) [Plants]
Substrates: copper(1+)
Protein: PAA2 (Q7Y051) - Copper-transporting ATPase PAA2, chloroplastic - Arabidopsis thaliana (Mouse-ear cress) - 8 TMS - Membrane / Multi-pass membrane protein
PMIDs: 15772282
Pfam: PF00122, PF00403, PF00702

3.A.3.5.13  The archaeal Cu+ efflux pump (CopA)
Example: CopA of Sulfolobus solfataricus (Q97UU7) [Archaea]
Substrates: copper(1+)
Protein: Q97UU7 - Copper-transporting ATPase - Sulfolobus solfataricus - 13 TMS - Plastid / Multi-pass membrane protein
Structures: 2IYE, 2YJ3, 2YJ4, 2YJ5, 2YJ6
PMIDs: 11427726
Pfam: PF00122, PF00403, PF00702

3.A.3.5.14  The yeast Cd2+ efflux pump, PCA1 (Adle et al., 2007)YeastPCA1 of Saccharomyces cerevisiae (P38360)
Substrates: cadmium(2+)
Protein: PCA1 (P38360) - P-type cation-transporting ATPase - Saccharomyces cerevisiae (strain ATCC 204508 / S288c) (Baker's yeast) - 9 TMS - Membrane / Multi-pass membrane protein
PMIDs: 7754711, 7813418
Pfam: PF00122, PF00702

3.A.3.5.15  The transferable, plasmid-localized, copper sensitivity (uptake) ATPase, TcrA (811aas) (46% identical to 3.A.3.5.1) (Hasman, 2005)
Example: TcrA of Enterococcus faecium (ABA39707) [Bacteria]
Substrates: copper(1+)
Protein: Q3MNJ6 - Cation-transporting ATPase aka TcrA) - Enterococcus faecium (Streptococcus faecium) - 9 TMS - Cell membrane / Multi-pass membrane protein
PMIDs: 11959576, 16151212
Pfam: PF00122, PF00403, PF00702

3.A.3.5.16  The transferable, plasmid-localized, copper resistance (efflux) ATPase, TcrB (50% identical to 3.A.3.5.2) (Hasman, 2005)
Example: TcrB of Enterococcus faecium (AAL05407) [Bacteria]
Substrates: copper(1+)
Protein: Q8VPE6 - Cation-transporting ATPase aka TcrB - Enterococcus faecium (Streptococcus faecium) - 8 TMS - Cell membrane / Multi-pass membrane protein
PMIDs: 11959576, 16151212
Pfam: PF00122, PF00702

3.A.3.5.17  Golgi Cu2+ ATPase, Ccc2, retrieves Cu2+ from the metallochaperone Atx1 and transports it to the lumen of Golgi vesicles (Lowe et al., 2004)
Example: Ccc2 of Saccharomyces cerevisiae (P38995) [Yeast]
Substrates: copper(2+)
Protein: CCC2 (P38995) - Copper-transporting ATPase - Saccharomyces cerevisiae (strain ATCC 204508 / S288c) (Baker's yeast) - 7 TMS - Golgi apparatus / Multi-pass membrane protein
Structures: 1FVQ, 1FVS, 1UV1, 1UV2, 2GGP
PMIDs: 7785328, 9169867, 11500502, 11083871
Pfam: PF00122, PF00403, PF00702

3.A.3.5.18  The copper resistance ATPase, CopA (Ettema et al., 2006Lübben et al., 2007; Villafane et al., 2009).
Example: CopA of Bacillus subtilis (O32220) [Bacteria]
Substrates: copper(1+)
Protein: copA (O32220) - Copper-exporting P-type ATPase - Bacillus subtilis (strain 168) - 8 TMS - Cell membrane / Multi-pass membrane protein
Structures: 1JWW, 1KQK, 1OPZ, 1OQ3, 1OQ6, 1P6T, 2RML, 2VOY
PMIDs: 9384377, 12644235, 14663075, 11922674, 14514665, 12590580, 18215122
Pfam: PF00122, PF00403, PF00702

3.A.3.5.19  The Cu2+, Fe3+, Pb2+ resistance efflux pump, CopA (induced by copper and to a lesser extent by Fe3+ and Pb2+) (Sitthisak et al., 2007)Gram-positive bacteriumCopA of Staphylococcus aureus (Q7A3E6)
Substrates: lead(2+), copper(2+), iron(2+)
Protein: copA (Q7A3E6) - Copper-exporting P-type ATPase - Staphylococcus aureus (strain N315) - 7 TMS - Cell membrane / Multi-pass membrane protein
PMIDs: 11418146
Pfam: PF00122, PF00403, PF00702

3.A.3.5.20  The gold (Au2+) resistance ATPase, GolT (regulated by GolS in response to Au2+; it may function with a cytoplasmic metal binding protein, GolB (AAL19308; Pontel et al., 2007).Bacteria GolT of Salmonella enterica (Q8ZRG7)
Protein: Q8ZRG7 - GolT - Salmonella typhimurium - 8 TMS - Cell membrane / Multi-pass membrane protein
PMIDs: 11677609
Pfam: PF00122, PF00403, PF00702

3.A.3.5.21  The Cu+, Ag+-ATPase, CtrA2 (Chintalapati et al., 2008)Bacteria CtrA2 of Aquifex aeolicus (O67432)
Substrates: copper(1+), silver(1+)
Protein: O67432 - CtrA2 - Aquifex aeolicus - 7 TMS - Secreted
PMIDs: 9537320
Pfam: PF00122, PF00403, PF00702

3.A.3.5.22  The Cu2+-ATPase, CtrA3 (Chintalapati et al., 2008)BacteriaCtrA3 of Aquifex aeolicus (O67203)
Substrates: copper(2+)
Protein: O67203 - CtrA3 - Aquifex aeolicus - 8 TMS - Secreted
PMIDs: 9537320
Pfam: PF00122, PF00702

3.A.3.5.23  Putative spirochete Cu+ ATPase (6 proteins in spirochetes)BacteriaLin1 of Leptospira interrogans (Q72N56)
Substrates: copper(1+)
Protein: Q72N56 - Heavy-metal transporting p-type ATPase - Leptospira interrogans serogroup Icterohaemorrhagiae serovar copenhageni - 8 TMS - Cell inner membrane / Peripheral membrane protein
PMIDs: 15028702
Pfam: PF00122, PF00403, PF00702

3.A.3.5.24  The putative copper ATPase, Sso1 (PacS)
Example: PacS of Sulfolobus solfataricus (Q97VH4) [Crenarchaeota]
Substrates: copper cation
Protein: Q97VH4 - Cation transporting ATPase (PacS) - Sulfolobus solfataricus - 6 TMS - Cell membrane / Peripheral membrane protein / Cytoplasmic side
PMIDs: 11427726
Pfam: PF00122, PF00403, PF00702

3.A.3.5.25  The putative copper ATPase, Pae1
Example: Pae1 of Pyrobaculum aerophilum (Q8ZUJ0) [Crenarchaeota]
Substrates: copper(1+)
Protein: Q8ZUJ0 - Cation-transporting ATPase (P-type) - Pyrobaculum aerophilum - 8 TMS - Cell outer membrane / Multi-pass membrane protein
PMIDs: 11792869
Pfam: PF00122, PF00403, PF00702

3.A.3.5.26  The putative copper ATPase, Tro1
Example: Tro1 of Thermoplasma volcanium (Q978Z8) [Euryarchaeota]
Substrates: copper(1+)
Protein: Q978Z8 - Cation transporting ATPase - Thermoplasma volcanium - 8 TMS - Membrane / Multi-pass membrane protein
PMIDs: 11121031
Pfam: PF00122, PF00702, PF04945